Reaction: a 1-acyl-sn-glycero-3-phosphate + H2O = 1-Acylglycerol + phosphate
Not balanced or not checked.
Compounds:
- a 1-acyl-sn-glycero-3-phosphate (MNXM728506; chebi:57970), C4H6O7P*, charge -2, SMILES [*]C(=O)OC[C@@H](O)COP(=O)([O-])[O-]
- H2O (WATER; mnx:WATER), H2O, charge 0, SMILES [H]O[H]
- 1-Acylglycerol (MNXM733607; keggC:C01885), C4H7O4*, charge 0, SMILES [*]C(=O)OCC(O)CO
- phosphate (MNXM9; chebi:43474), HO4P, charge -2, SMILES [H]OP(=O)([O-])[O-]

The same reaction in each source database:
- KEGG: 1-Acyl-sn-glycerol 3-phosphate + H2O <=> 1-Acylglycerol + Orthophosphate

Names: 1-acyl-sn-glycerol 3-phosphate phosphohydrolase; 2-lysophosphatidate phosphatase; acid phosphatase
EC numbers: 3.1.3.106 (2-lysophosphatidate phosphatase); 3.1.3.2 (acid phosphatase)
Source identifiers: KEGG R11527
MetaNetX MNXR114821
